Relations between molecules in a Homo sapiens pathway from HumanCyc.
These relations were computed from reaction records, so a cited paper may support only one of the underlying steps.

Each of 1,2-diacyl-sn-glycero-3-phosphocholine(1+), N-acylsphingosine is used to produce 1,2-diacyl-sn-glycerol.
1,2-diacyl-sn-glycero-3-phosphocholine(1+) reacts with N-acylsphingosine [PMID 14685263].

Genes (0): 
Small molecules (3): 1,2-diacyl-sn-glycero-3-phosphocholine(1+); 1,2-diacyl-sn-glycerol; N-acylsphingosine

Pathway: sphingomyelin metabolism